Fructose and Mannose Metabolism in Saccharomyces cerevisiae
Subsystem of Herrgård2008_MetabolicNetwork_Yeast (BioModels MODEL0072364382), a genome-scale metabolic model of Saccharomyces cerevisiae. It holds 7 reactions.

- ATP + D-Fructose 1-phosphate <-> ADP + D-Fructose 1,6-bisphosphate + H+ in the cytoplasm. fructose-1-phosphate kinase, no gene assigned.
- GTP + H+ + D-Mannose 1-phosphate <-> GDP-D-mannose + Diphosphate in the cytoplasm. mannose-1-phosphate guanylyltransferase (EC 2.7.7.13), no gene assigned.
- D-Mannose 1-phosphate <-> D-Mannose 6-phosphate in the cytoplasm. phosphomannomutase (EC 5.4.2.8), no gene assigned.
- D-Mannose 6-phosphate <-> D-Fructose 6-phosphate in the cytoplasm. mannose-6-phosphate isomerase (EC 5.3.1.8), no gene assigned.
- D-Fructose 2,6-bisphosphate + H2O <-> D-Fructose 6-phosphate + Phosphate in the cytoplasm. Fructose-2,6-bisphosphate 2-phosphatase (EC 3.1.3.46), no gene assigned.
- ATP + D-Fructose 6-phosphate <-> ADP + D-Fructose 2,6-bisphosphate + H+ in the cytoplasm. 6-phosphofructo-2-kinase (EC 2.7.1.105), no gene assigned.
- ATP + D-Fructose 6-phosphate <-> ADP + D-Fructose 2,6-bisphosphate + H+ in the cytoplasm. 6-phosphofructo-2-kinase (EC 2.7.1.105), no gene assigned.